Organism: Homo sapiens

Ligands in cell-cell communication lists:
1. CCL2 (C-C motif chemokine 2): listed by Baccin 2019 (via LIANA), CellCall (via LIANA), CellChatDB (via LIANA), CellChatDB v2, CellPhoneDB (via LIANA), CellPhoneDB v5, CellTalkDB, Cellinker (via LIANA), ConnectomeDB2025, Guide to Pharmacology (via LIANA), HPMR (via LIANA), ICELLNET (via LIANA), ICELLNET v2, Kirouac 2010 (via LIANA), LIANA consensus, LRdb, NicheNet v1, NicheNet v2, OmniPath ligrecextra, Qiao 2014, Ramilowski 2015, connectomeDB2020, iTALK; CCL signalling; secreted signaling; KEGG: hsa04060; Signaling by Chemokines; ligand-receptor; Chemokine: CC; secreted ligand; literature supported; stimulation; cytokine; PMID 24218476, 22633458, 10699158, 9287323, 9276730, 9346309, 12554737, 15207250, 10770925, 10529171, 10488147, 28389721, 8530354, 11470772, 9312096, 15629146, 9837883, 11310855, 35570218, 7759884, 9115216, 9169459, 9336350, 20219869
2. CCL7 (C-C motif chemokine 7): listed by Baccin 2019 (via LIANA), CellCall (via LIANA), CellChatDB (via LIANA), CellChatDB v2, CellPhoneDB (via LIANA), CellPhoneDB v5, CellTalkDB, Cellinker (via LIANA), ConnectomeDB2025, Guide to Pharmacology (via LIANA), ICELLNET (via LIANA), ICELLNET v2, LIANA consensus, LRdb, NicheNet v1, NicheNet v2, OmniPath ligrecextra, Pavlicev 2017, Qiao 2014, Ramilowski 2015, connectomeDB2020, iTALK; CCL signalling; secreted signaling; KEGG: hsa04060; Signaling by Chemokines; ligand-receptor; Chemokine: CC; secreted ligand; literature supported; stimulation; cytokine; PMID 24218476, 22633458, 10699158, 8530354, 9276730, 9346309, 12554737, 9115216, 9312096, 9195948, 15207250, 11264152, 12149192, 7759884, 9336350
3. CCL8 (C-C motif chemokine 8): listed by Baccin 2019 (via LIANA), CellCall (via LIANA), CellChatDB (via LIANA), CellChatDB v2, CellPhoneDB (via LIANA), CellPhoneDB v5, CellTalkDB, Cellinker (via LIANA), ConnectomeDB2025, Guide to Pharmacology (via LIANA), ICELLNET (via LIANA), ICELLNET v2, LIANA consensus, LRdb, NicheNet v1, NicheNet v2, OmniPath ligrecextra, Pavlicev 2017, Qiao 2014, Ramilowski 2015, connectomeDB2020, iTALK; CCL signalling; secreted signaling; KEGG: hsa04060; Signaling by Chemokines; ligand-receptor; Chemokine: CC; secreted ligand; literature supported; stimulation; cytokine; PMID 24218476, 22633458, 10699158, 12554737, 9115216, 12149192, 9346309, 9276730, 9195948, 15207250, 11264152, 8530354
4. CCL13 (C-C motif chemokine 13): listed by Baccin 2019 (via LIANA), CellCall (via LIANA), CellPhoneDB (via LIANA), CellPhoneDB v5, CellTalkDB, Cellinker (via LIANA), ConnectomeDB2025, Guide to Pharmacology (via LIANA), ICELLNET (via LIANA), ICELLNET v2, LIANA consensus, LRdb, NicheNet v1, NicheNet v2, OmniPath ligrecextra, Pavlicev 2017, Qiao 2014, Ramilowski 2015, connectomeDB2020, iTALK; Signaling by Chemokines; ligand-receptor; Chemokine: CC; secreted ligand; literature supported; stimulation; cytokine; PMID 24218476, 22633458, 10699158, 9195948, 9276730, 12554737, 12149192, 9346309, 9115216, 15207250, 11264152, 8530354
5. CCL16 (C-C motif chemokine 16): listed by CellCall (via LIANA), CellPhoneDB (via LIANA), CellPhoneDB v5, CellTalkDB, Cellinker (via LIANA), ConnectomeDB2025, Guide to Pharmacology (via LIANA), ICELLNET (via LIANA), ICELLNET v2, LIANA consensus, LRdb, NicheNet v1, NicheNet v2, OmniPath ligrecextra, Pavlicev 2017, Qiao 2014, Ramilowski 2015, connectomeDB2020, iTALK; Signaling by Chemokines; ligand-receptor; Chemokine: CC; secreted ligand; literature supported; stimulation; cytokine; PMID 24218476, 22633458, 11470772, 12554737
6. CCL11 (Eotaxin): listed by Baccin 2019 (via LIANA), CellCall (via LIANA), CellPhoneDB (via LIANA), CellTalkDB, Cellinker (via LIANA), ConnectomeDB2025, Guide to Pharmacology (via LIANA), ICELLNET (via LIANA), ICELLNET v2, LIANA consensus, LRdb, NicheNet v1, NicheNet v2, OmniPath ligrecextra, Pavlicev 2017, Ramilowski 2015, connectomeDB2020, iTALK; Chemokine: CC; secreted ligand; literature supported; stimulation; cytokine; PMID 22633458, 12554737, 15207250, 11264152, 9346309, 9115216, 9276730, 9195948, 8530354, 12149192
7. CCL26 (C-C motif chemokine 26): listed by CellCall (via LIANA), CellPhoneDB (via LIANA), CellPhoneDB v5, CellTalkDB, Cellinker (via LIANA), ConnectomeDB2025, Guide to Pharmacology (via LIANA), ICELLNET (via LIANA), ICELLNET v2, LIANA consensus, LRdb, NicheNet v1, NicheNet v2, OmniPath ligrecextra, Pavlicev 2017, Ramilowski 2015, connectomeDB2020, iTALK; Signaling by Chemokines; ligand-receptor; Chemokine: CC; secreted ligand; literature supported; inhibition; cytokine; PMID 24218476, 22633458, 15207250, 12689946
8. CCL24 (C-C motif chemokine 24): listed by Baccin 2019 (via LIANA), CellCall (via LIANA), CellPhoneDB (via LIANA), CellTalkDB, Cellinker (via LIANA), ConnectomeDB2025, Guide to Pharmacology (via LIANA), LIANA consensus, LRdb, NicheNet v1, NicheNet v2, OmniPath ligrecextra, Ramilowski 2015, connectomeDB2020, iTALK; secreted ligand; literature supported; inhibition; cytokine; PMID 15207250
9. DEFB103B: listed by CellTalkDB, ConnectomeDB2025, ICELLNET v2, LRdb, NicheNet v2, OmniPath ligrecextra, Ramilowski 2015, connectomeDB2020, iTALK; Chemokine; secreted ligand; literature supported; PMID 20483750, 23390582
10. CCL27 (C-C motif chemokine 27): listed by CellCall (via LIANA), CellChatDB (via LIANA), CellChatDB v2, LIANA consensus, NicheNet v1, OmniPath ligrecextra; CCL signalling; secreted signaling; KEGG: hsa04060; predicted; stimulation
11. DEFB103A (Beta-defensin 103): listed by CellTalkDB, ConnectomeDB2025, ICELLNET v2, LIANA consensus, LRdb; Chemokine; PMID 20483750, 23390582
12. DEFB106A (Beta-defensin 106): listed by CellTalkDB, ConnectomeDB2025, ICELLNET v2, LRdb, connectomeDB2020; Chemokine; secreted ligand; PMID 23938203
13. DEFB106B: listed by Cellinker (via LIANA), ConnectomeDB2025, ICELLNET v2, LIANA consensus, NicheNet v2; Chemokine; PMID 23938203
14. CYTL1 (Cytokine-like protein 1): listed by ConnectomeDB2025, LIANA consensus, NicheNet v2, connectomeDB2020; secreted ligand; PMID 27084102
15. MSMP (Prostate-associated microseminoprotein): listed by ConnectomeDB2025, LIANA consensus, NicheNet v2, connectomeDB2020; secreted ligand; inferred from the human pair; PMID 28698550
16. MMP2 (72 kDa type IV collagenase): listed by CellTalkDB, LIANA consensus, NicheNet v2; PMID 30132565
17. DEFB4A (Defensin beta 4A): listed by ConnectomeDB2025, ICELLNET v2; Chemokine; PMID 20483750
18. DEFB4B: listed by ConnectomeDB2025, ICELLNET v2; Chemokine; PMID 20483750
19. AGT (Angiotensinogen): listed by NicheNet v1; predicted
20. ANXA1 (Annexin A1): listed by NicheNet v1; predicted
21. APLN (Apelin): listed by NicheNet v1; predicted
22. APP (Amyloid-beta precursor protein): listed by NicheNet v1; predicted
23. C3 (Complement C3): listed by NicheNet v1; predicted
24. C5 (Complement C5): listed by NicheNet v1; predicted
25. CCL1 (C-C motif chemokine 1): listed by NicheNet v2
26. CCL12: listed by iTALK; cytokine
27. CCL19 (C-C motif chemokine 19): listed by NicheNet v1; predicted
28. CCL2 (MCP-1 / GDCF): listed by Kirouac 2010
29. CCL20 (C-C motif chemokine 20): listed by NicheNet v1; predicted
30. CCL21 (C-C motif chemokine 21): listed by NicheNet v1; predicted
31. CCL25 (C-C motif chemokine 25): listed by NicheNet v1; predicted
32. CCL28 (C-C motif chemokine 28): listed by NicheNet v1; predicted
33. CCL5 (C-C motif chemokine 5): listed by NicheNet v1; predicted
34. CORT (Cortistatin): listed by NicheNet v1; predicted
35. CXCL10 (C-X-C motif chemokine 10): listed by NicheNet v1; predicted
36. CXCL11 (C-X-C motif chemokine 11): listed by NicheNet v1; predicted
37. CXCL12 (Stromal cell-derived factor 1): listed by NicheNet v1; predicted
38. CXCL13 (C-X-C motif chemokine 13): listed by NicheNet v1; predicted
39. CXCL16 (C-X-C motif chemokine 16): listed by NicheNet v1; predicted
40. CXCL2 (C-X-C motif chemokine 2): listed by NicheNet v1; predicted
41. CXCL3 (C-X-C motif chemokine 3): listed by NicheNet v1; predicted
42. CXCL5 (C-X-C motif chemokine 5): listed by NicheNet v1; predicted
43. CXCL6 (C-X-C motif chemokine 6): listed by NicheNet v1; predicted
44. CXCL9 (C-X-C motif chemokine 9): listed by NicheNet v1; predicted
45. GAL (Galanin peptides): listed by NicheNet v1; predicted
46. HEBP1 (Heme-binding protein 1): listed by NicheNet v1; predicted
47. INSL5 (Insulin-like peptide INSL5): listed by NicheNet v1; predicted
48. KNG1 (Kininogen-1): listed by NicheNet v1; predicted
49. NMS (Neuromedin-S): listed by NicheNet v1; predicted
50. NMU (Neuromedin-U): listed by NicheNet v1; predicted
51. NPB (Neuropeptide B): listed by NicheNet v1; predicted
52. NPW (Neuropeptide W): listed by NicheNet v1; predicted
53. NPY (Pro-neuropeptide Y): listed by NicheNet v1; predicted
54. PDYN (Proenkephalin-B): listed by NicheNet v1; predicted
55. PENK (Proenkephalin-A): listed by NicheNet v1; predicted
56. PF4 (Platelet factor 4): listed by NicheNet v1; predicted
57. PMCH (Pro-MCH): listed by NicheNet v1; predicted
58. PNOC (Prepronociceptin): listed by NicheNet v1; predicted
59. POMC (Pro-opiomelanocortin): listed by NicheNet v1; predicted
60. PPBP (Platelet basic protein): listed by NicheNet v1; predicted
61. PPY (Pancreatic polypeptide prohormone): listed by NicheNet v1; predicted
62. PYY (Peptide YY): listed by NicheNet v1; predicted
63. RLN3 (Relaxin-3): listed by NicheNet v1; predicted
64. SAA1 (Serum amyloid A-1 protein): listed by NicheNet v1; predicted
65. SCYA2: listed by Pavlicev 2017
66. SST (Somatostatin): listed by NicheNet v1; predicted

Receptor: CCR2
Protein name: C-C chemokine receptor type 2